Afmid (MGI:MGI:2448704)
GO-CAM causal activity model. Organism: Mus musculus.

Annotated activities:
- Afmid acts causally upstream of or within L-tryptophan catabolic process [PMID 15866519]
Other statements:
- Afmid (located in cytoplasm) [PMID 12411446]